A compound

Properties
Formula: C14H21N
Exact mass: 203.1674
Mol weight: 203.32

Classification
Narcotics and psychotropics in Japan [br08308.html] > Narcotics by Cabinet Order Article 1 (163 substances)

The compound described above: Eticyclidine
KEGG compound C22716
Also called: N-Ethyl-1-phenylcyclohexylamine

Cross-references
CAS: 2201-15-2
PubChem: 497620071
